EC 3.5.5.4: cyanoalanine nitrilase (BRENDA)
Reaction: 3-Cyano-L-alanine + 2 H2O = L-aspartate + NH3
Class: Hydrolases > Acting on carbon-nitrogen bonds, other than peptide bonds > In nitriles
Synonyms: beta-cyanoalanine nitrilase, beta-cyanoalanine synthase, cyanoalanine hydratase, NIT-T4, NIT1, NIT2, Nit4, NIT4-1, NIT4-2, NIT4-3, NIT4-4, NIT4A, NIT4A/B1, NIT4A/B2, NIT4B, NIT4B1, NIT4B2, nitrilase 4, PinA
BRENDA pathways: aspartate and asparagine metabolism
KEGG pathways: Alanine, aspartate and glutamate metabolism; Biosynthesis of secondary metabolites; Cyanoamino acid metabolism
MetaCyc pathways: L-asparagine degradation I; L-asparagine degradation III (mammalian); cyanide detoxification I; superpathway of L-aspartate and L-asparagine biosynthesis

Yanase, H.; Sakai, T.; Tonomura, K. Metabolism of nitriles in microorganisms. Part V. Purification, crystallization and some properties of beta-cyano-L-alanine-degrading enzyme in Pseudomonas sp. 13 (1983), Agric. Biol. Chem., 47, 473-482.
Organisms: Pseudomonas sp., Pseudomonas sp. 13
Natural substrates and products: 3-cyano-L-alanine + H2O -> L-aspartate + NH3 (product: L-asparagine is formed as an intermediate) [Pseudomonas sp., Pseudomonas sp. 13]
Substrates and products: no substrates are various nitrile or amide compounds, overview [Pseudomonas sp., Pseudomonas sp. 13]
Inhibitors (-): 1,10-phenanthroline (weak, 2-mercaptoethanol partially protects) [Pseudomonas sp.]; 2,2'-dipyridyl (2-mercaptoethanol partially protects) [Pseudomonas sp.]; Ag2+ (2-mercaptoethanol partially protects) [Pseudomonas sp.]; Cd2+ (2-mercaptoethanol partially protects) [Pseudomonas sp.]; Co2+ (2-mercaptoethanol partially protects) [Pseudomonas sp.]; Cu2+ (2-mercaptoethanol partially protects) [Pseudomonas sp.]; Hg2+ (2-mercaptoethanol partially protects) [Pseudomonas sp.]; iodoacetamide (2-mercaptoethanol partially protects) [Pseudomonas sp.]; Mersalyl acid (strong) [Pseudomonas sp.]; Mg2+ (weak) [Pseudomonas sp.]; N-ethylmaleimide (2-mercaptoethanol partially protects) [Pseudomonas sp.]; NaF (2-mercaptoethanol partially protects) [Pseudomonas sp.]; NaNO3 (2-mercaptoethanol partially protects) [Pseudomonas sp.]; Ni2+ (weak) [Pseudomonas sp.]; p-chloromercuribenzoate (strong) [Pseudomonas sp.]; p-chloromercuriphenylsulfonic acid (strong) [Pseudomonas sp.]
KM: 83 mM for 3-Cyano-L-alanine (pH 9.5, 37°C) [Pseudomonas sp.]
Specific activity: 65 µmol/min/mg [Pseudomonas sp.]
Subunits: polymer (30 * 35000, SDS-PAGE) [Pseudomonas sp.]
Molecular weight: 35000 Da (30 * 35000, SDS-PAGE) [Pseudomonas sp.]; 1000000 Da (ultracentrifugation) [Pseudomonas sp.]
pH optimum: 9.5 (Tris-HCl buffer) [Pseudomonas sp.]
pH range: 8.2-10.8 (about half-maximal activity at pH 8.2 and pH 10.8) [Pseudomonas sp.]
Temperature optimum: 55 °C [Pseudomonas sp.]
Temperature range: 30-62 °C (about half-maximal activity at 30°C and 62°C) [Pseudomonas sp.]
pH stability: 7.5 (3 h, stable at 37°C, only in the presence of 2-mercaptoethanol) [Pseudomonas sp.]
Thermal stability: 60 °C (stable up to for 10 min in 50 mM phosphate buffer, pH 7.5) [Pseudomonas sp.]
Stability: 2-mercaptoethanol stabilizes [Pseudomonas sp.]
Crystal structure: crystallization in presence of (NH4)2SO4 [Pseudomonas sp.]

Piotrowski, M.; Volmer, J.J. Cyanide metabolism in higher plants: cyanoalanine hydratase is a NIT4 homolog (2006), Plant Mol. Biol., 61, 111-122.
Organisms: Lupinus angustifolius
Protein: NIT4B (Q3LRV4), NIT4A (Q5QGZ8) (NIT4B (Q3LRV4): isoform LaNIT4B, in addition to nitrilase activity, enzyme shows cyanoalanine hydratase activity; NIT4A (Q5QGZ8): isoform LaNIT4A, in addition to nitrilase activity, enzyme shows cyanoalanine hydratase activity)
Substrates and products: 3-cyano-L-alanine + H2O -> L-aspartate + NH3 (product: enzyme has additional hydratase activity for 3-cyano-L-alanine, ratio of hydratase activity to nitrilase activity is 3.3:1. L-asparagine and L-aspartate are formed at the same time, asparagine is not an intermediate); 3-cyano-L-alanine + H2O -> L-aspartate + NH3 (product: enzyme has additional hydratase activity for 3-cyano-L-alanine, ratio of hydratase activity to nitrilase activity is 4:1. L-asparagine and L-aspartate are formed at the same time, asparagine is not an intermediate); no substrate: indole-3-acetonitrile; phenyl-3-propionitrile + H2O -> phenyl-3-propionic acid + NH3
KM: 1.18 mM for 3-Cyano-L-alanine (pH 8.0, 37°C)
Specific activity: 0.048 µmol/min/mg (substrate phenyl-3-propionic acid, pH 8.0, 37°C); 0.1 µmol/min/mg (substrate phenyl-3-propionic acid, pH 8.0, 37°C); 143.7 µmol/min/mg (substrate 3-cyano-L-alanine, pH 8.0, 37°C)
Subunits: x * 38000, SDS-PAGE
Molecular weight: 38000 Da (x * 38000, SDS-PAGE)

Kriechbaumer, V.; Park, W.J.; Piotrowski, M.; Meeley, R.B.; Gierl, A.; Glawischnig, E. Maize nitrilases have a dual role in auxin homeostasis and beta-cyanoalanine hydrolysis (2007), J. Exp. Bot., 58, 4225-4233.
Organisms: Zea mays
Protein: line B73
Substrates and products: 3-cyano-L-alanine + H2O -> L-aspartate + NH3; does not use indole-3-acetonitrile as a substrate
Activators (+): 3-Cyano-L-alanine (induces protein expression); a 2fold induction by light is observed
Inhibitors (-): jasmonic acid (application of jasmonic acid represses protein expression); gibberellic acid, kinetin, abscisic acid, or epi-brassinolide have no obvious influence on activity
KM: 1.8 mM for 3-Cyano-L-alanine
kcat: 0.001 s-1 for 3-Cyano-L-alanine
Source tissue: root
Purification: Ni-NTA agarose column chromatography and HiLoad 16/60 Superdex 200 gel filtration
Names used: NIT1

Ishikawa, T.; Okazaki, K.; Kuroda, H.; Itoh, K.; Mitsui, T.; Hori, H. Molecular cloning of Brassica rapa nitrilases and their expression during clubroot development (2007), Mol. Plant Pathol., 8, 623-637.
Organisms: Brassica rapa
Protein: cultivar Natsumaki
Substrates and products: 3-cyano-L-alanine + H2O -> L-aspartate + NH3; indole-3-acetonitrile is no substrate for NIT-T4
KM: 0.69 mM for 3-Cyano-L-alanine (in 50 mM sodium phosphate (pH 8.0) containing 0.2% (w/v) BSA with 5 mM substrate, at 35°C)
kcat: 19.4 s-1 for 3-Cyano-L-alanine (in 50 mM sodium phosphate (pH 8.0) containing 0.2% (w/v) BSA with 5 mM substrate, at 35°C)
Source tissue: root
Cloning: expressed in Escherichia coli
Purification: Ni-Sepharose Fast Flow column chromatography and Sephadex G-15 gel filtration
Names used: NIT-T4

Jenrich, R.; Trompetter, I.; Bak, S.; Olsen, C.E.; Moller, B.L.; Piotrowski, M. Evolution of heteromeric nitrilase complexes in Poaceae with new functions in nitrile metabolism (2007), Proc. Natl. Acad. Sci. USA, 104, 18848-18853.
Organisms: Sorghum bicolor
Substrates and products: 3-cyano-L-alanine + H2O => L-aspartate + NH3 (high activity substrate for isozyme complexes NIT4A/B2 and NIT4A/B1); recombinant NIT4 isozymes NIT4A, NIT4B1, and NIT4B2 do not hydrolyze 3-cyano-L-alanine, benzonitrile, 4-hydroxybenzonitrile, butyronitrile, and 4-pentenenitrile
KM: 0.86 mM for 3-Cyano-L-alanine (isozyme complex NIT4A/B1, in 50 mM potassium phosphate (pH 8.0), 1 mM dithiothreitol, at 37°C); 0.89 mM for 3-Cyano-L-alanine (isozyme complex NIT4A/B2, in 50 mM potassium phosphate (pH 8.0), 1 mM dithiothreitol, at 37°C)
Molecular weight: 40000 Da (isozyme NIT4A, SDS-PAGE); 42000 Da (isozyme NIT4B2, SDS-PAGE)
Cloning: expressed in Escherichia coli BL21 CodonPlus (DE3) RIL cells
Purification: ammonium sulfate precipitation and Ni-NTA column chromatography
Names used: cyanoalanine hydratase; NIT4A/B1 (active isozyme complex); NIT4A/B2 (actice isozyme complex); nitrilase 4

Howden, A.J.; Harrison, C.J.; Preston, G.M. A conserved mechanism for nitrile metabolism in bacteria and plants (2009), Plant J., 57, 243-253.
Organisms: Pseudomonas fluorescens, Pseudomonas fluorescens SBW25
Substrates and products: 3-cyano-L-alanine + H2O -> L-aspartate + NH3 [Pseudomonas fluorescens, Pseudomonas fluorescens SBW25]
Activators (+): 3-Cyano-L-alanine (induction) [Pseudomonas fluorescens]; cyanide (induction) [Pseudomonas fluorescens]; cysteine (induction) [Pseudomonas fluorescens]
Variants: PinA is able to complement a nit4 mutation in Arabidopsis thaliana. Overexpression of PinA in wild-type Arabidopsis thaliana results in increased growth in high concentrations of 3-cyano-L-alanine and in increased root elongation in the absence of exogenous 3-cyano-L-alanine [Pseudomonas fluorescens]
Names used: PinA [Pseudomonas fluorescens]

Gupta, N.; Balomajumder, C.; Agarwal, V. Enzymatic mechanism and biochemistry for cyanide degradation: A review (2010), J. Hazard. Mater., 176, 1-13.
Organisms: Chromobacterium violaceum, Escherichia coli, Priestia megaterium
Substrates and products: beta-cyano-L-alanine + H2O -> L-aspartate + NH3 [Escherichia coli, Priestia megaterium, Chromobacterium violaceum]
Application: degradation (this enzyme is of interest for the use in the biodegradation of cyanide and the degradation of nitrile wastes) [Escherichia coli, Priestia megaterium, Chromobacterium violaceum]
Names used: beta-cyanoalanine synthase [Escherichia coli, Priestia megaterium, Chromobacterium violaceum]

Janowitz, T.; Trompetter, I.; Piotrowski, M. Evolution of nitrilases in glucosinolate-containing plants (2009), Phytochemistry, 70, 1680-1686.
Organisms: Allium cepa, Arabidopsis thaliana, Brassica rapa, Capsella rubella, Carica papaya, Curcuma longa, Glycine max, Hordeum vulgare, Lactuca sativa, Linum usitatissimum, Lotus japonicus, Lupinus angustifolius, Manihot esculenta, Medicago truncatula, Mesembryanthemum crystallinum, Nicotiana tabacum, Oryza sativa, Physcomitrium patens, Pinus taeda, Populus trichocarpa, Ricinus communis, Saccharum officinarum, Selaginella moellendorffii, Solanum lycopersicum, Sorghum bicolor, Tarenaya spinosa, Triticum aestivum, Tropaeolum majus, Vitis vinifera, Zea mays
Substrates and products: beta-cyano-L-alanine + H2O -> L-aspartate + NH3 (L-asparagine is formed as an intermediate) [Triticum aestivum, Hordeum vulgare, Zea mays, Pinus taeda, Nicotiana tabacum, Glycine max, Arabidopsis thaliana, Ricinus communis, Solanum lycopersicum, Lactuca sativa, Allium cepa, Oryza sativa, Mesembryanthemum crystallinum, Linum usitatissimum, Manihot esculenta, Physcomitrium patens, Brassica rapa, Lupinus angustifolius, Carica papaya, Tropaeolum majus, Vitis vinifera, Saccharum officinarum, Populus trichocarpa, Medicago truncatula, Curcuma longa, Selaginella moellendorffii, Capsella rubella, Tarenaya spinosa]; beta-cyano-L-alanine + H2O -> L-aspartate + NH3 (the reaction is catalyzed only by isoform NIT4A, L-asparagine is formed as an intermediate) [Lotus japonicus, Sorghum bicolor]; isoform NIT4B does not show beta-cyano-L-alanine-hydrolyzing activity [Lotus japonicus]; isoform NIT4B1 does not show any beta-cyano-L-alanine-hydrolyzing activity [Sorghum bicolor]
Names used: NIT-T4 [Brassica rapa]; NIT2 (isoform) [Zea mays]; Nit4 [Pinus taeda, Glycine max, Arabidopsis thaliana, Solanum lycopersicum, Lactuca sativa, Allium cepa, Mesembryanthemum crystallinum, Linum usitatissimum, Physcomitrium patens, Carica papaya, Tropaeolum majus, Vitis vinifera, Populus trichocarpa, Medicago truncatula, Curcuma longa, Capsella rubella, Tarenaya spinosa]; NIT4-1 (isoform) [Ricinus communis, Manihot esculenta, Selaginella moellendorffii]; NIT4-2 (isoform) [Ricinus communis, Manihot esculenta, Selaginella moellendorffii]; NIT4-3 (isoform) [Ricinus communis]; NIT4-4 (isoform) [Ricinus communis]; NIT4A (isoform) [Triticum aestivum, Hordeum vulgare, Zea mays, Nicotiana tabacum, Lotus japonicus, Sorghum bicolor, Oryza sativa, Lupinus angustifolius, Saccharum officinarum]; NIT4B (isoform) [Triticum aestivum, Hordeum vulgare, Zea mays, Nicotiana tabacum, Lotus japonicus, Oryza sativa, Lupinus angustifolius]; NIT4B1 (isoform) [Sorghum bicolor]; NIT4B2 (isoform) [Saccharum officinarum]; nitrilase 4 [Triticum aestivum, Hordeum vulgare, Zea mays, Pinus taeda, Nicotiana tabacum, Glycine max, Arabidopsis thaliana, Ricinus communis, Lotus japonicus, Solanum lycopersicum, Sorghum bicolor, Lactuca sativa, Allium cepa, Oryza sativa, Mesembryanthemum crystallinum, Linum usitatissimum, Manihot esculenta, Physcomitrium patens, Brassica rapa, Lupinus angustifolius, Carica papaya, Tropaeolum majus, Vitis vinifera, Saccharum officinarum, Populus trichocarpa, Medicago truncatula, Curcuma longa, Selaginella moellendorffii, Capsella rubella, Tarenaya spinosa]

O'Leary, B.; Preston, G.M.; Sweetlove, L.J. Increased beta-cyanoalanine nitrilase activity improves cyanide tolerance and assimilation in Arabidopsis (2014), Mol. Plant, 7, 231-243.
Organisms: Pseudomonas fluorescens
Natural substrates and products: 3-cyano-L-alanine + H2O -> L-aspartate + NH3
Function: physiological function (increased expression of beta-cyanoalanine nitrilase improves cyanide tolerance in Arabidopsis thaliana)
Cloning: expressed in Arabidopsis thaliana
Names used: beta-cyanoalanine nitrilase; Nit4

Machingura, M.; Sidibe, A.; Wood, A.J.; Ebbs, S.D. The beta-cyanoalanine pathway is involved in the response to water deficit in Arabidopsis thaliana (2013), Plant Physiol. Biochem., 63, 159-169.
Organisms: Arabidopsis thaliana
Protein: ecotype Col-0
Natural substrates and products: 3-cyano-L-alanine + H2O -> L-aspartate + NH3
Function: malfunction (the NIT4 deletion shows decreased growth along with altered chlorophyll content under water deficit as compared to the wild type)
Names used: Nit4; nitrilase 4

Acera, F.; Carmona, M.I.; Castillo, F.; Quesada, A.; Blasco, R. A cyanide-induced 3-cyanoalanine nitrilase in the cyanide-assimilating bacterium Pseudomonas pseudoalcaligenes strain CECT 5344 (2017), Appl. Environ. Microbiol., 83, e00089-17 .
Organisms: Pseudomonas oleovorans, Pseudomonas oleovorans CECT 5344
Protein: W6R265 [Pseudomonas oleovorans, Pseudomonas oleovorans CECT 5344]
Substrates and products: 3-cyano-L-alanine + 2 H2O -> L-aspartate + NH3 [Pseudomonas oleovorans, Pseudomonas oleovorans CECT 5344]
Function: malfunction (a nit4 knockout mutant of Pseudomonas pseudoalcaligenes CECT 5344 becomes severely impaired in its ability to grow with 3-cyanoalanine and cyanide as nitrogen sources) [Pseudomonas oleovorans]; metabolism (the gene cluster including cio1 and nit4 could be involved both in cyanide resistance and in its assimilation by Pseudomonas pseudoalcaligenes CECT 5344) [Pseudomonas oleovorans]
Expression: up-regulated (cyanide as a sole nitrogen source induces activity) [Pseudomonas oleovorans]
Cloning: expression in Escherichia coli enables the recombinant strain to fully assimilate 3-cyanoalanine [Pseudomonas oleovorans]
Names used: 3-cyanoalanine nitrilase [Pseudomonas oleovorans]; Nit4 [Pseudomonas oleovorans]